Reaction: di-trans,poly-cis-decaprenyl-diphosphate:isopentenyl-diphosphate undecaprenylcistransferase
KEGG reaction R07269

## Equation
di-trans,poly-cis-Decaprenyl diphosphate + Isopentenyl diphosphate <=> Diphosphate + di-trans,poly-cis-Undecaprenyl diphosphate

## Compounds
  Diphosphate (C00013, H4P2O7)
  Isopentenyl diphosphate (C00129, C5H12O7P2)
  di-trans,poly-cis-Decaprenyl diphosphate (C04509, C50H84O7P2)
  di-trans,poly-cis-Undecaprenyl diphosphate (C04574, C55H92O7P2)

## Substrate-product pairs
  Isopentenyl diphosphate / di-trans,poly-cis-Undecaprenyl diphosphate (RC00279)

## Enzymes
  (EC 2.5.1.-)
